Curated chemical-gene interactions, Comparative Toxicogenomics Database
Organism: Mus musculus

The compound results in increased expression of protein:
- Gpt, Atf3, Atf4, Ncoa4, Tfrc (PMID 36801351)
- Got1, Gpt, Sqstm1 (PMID 38460807)

The compound results in decreased expression of protein:
- Cd36, Fas, Lpin1, Nr1h3, Srebf1 (PMID 38570025)
- Gpx4, Slc40a1 (PMID 36801351)

The compound results in increased secretion of protein:
- Got1, Gpt, LDH (PMID 38570025)

The compound results in decreased expression of mRNA:
- Ctsc, Stat3 (PMID 38460807)

The compound results in decreased phosphorylation of protein:
- Acaca (PMID 38570025)

The compound results in increased phosphorylation of protein:
- Eif2s1 (PMID 36801351)

The compound results in increased expression of mRNA:
- Mir194-1 (PMID 28844483)

Interactions in context:
- STAT3 protein inhibits the reaction [the compound results in decreased expression of CTSC mRNA] (PMID 38460807)
- the compound results in increased expression of and results in increased phosphorylation of EIF2AK3 protein (PMID 36801351)
- STAT3 protein inhibits the reaction [the compound results in increased expression of GOT1 protein] (PMID 38460807)
- STAT3 protein inhibits the reaction [the compound results in increased expression of GPT protein] (PMID 38460807)
- STAT3 protein inhibits the reaction [the compound results in increased lipidation of and results in increased localization of MAP1LC3B protein] (PMID 38460807)
- the compound results in increased lipidation of and results in increased localization of MAP1LC3B protein (PMID 38460807)
- STAT3 protein inhibits the reaction [the compound results in increased expression of SQSTM1 protein] (PMID 38460807)

Effects on cell and tissue processes:
- the compound results in decreased lipid droplet formation, in Blood, Serum (PMID 38570025)
- the compound affects lipid oxidation, in Liver (PMID 36801351)
- [the compound affects lipid oxidation] which results in increased abundance of Malondialdehyde, in Liver (PMID 36801351)
- STAT3 protein promotes the reaction [the compound results in increased negative regulation of autophagy], in Liver (PMID 38460807)
- the compound results in increased negative regulation of autophagy, in Liver (PMID 38460807)
- the compound results in increased negative regulation of cholesterol biosynthetic process, in Blood, Serum (PMID 38570025)
- the compound results in increased negative regulation of triglyceride biosynthetic process, in Blood, Serum (PMID 38570025)
- the compound results in increased positive regulation of high-density lipoprotein particle clearance, in Blood, Serum (PMID 38570025)
- STAT3 protein inhibits the reaction [the compound results in increased positive regulation of lipid catabolic process], in Liver (PMID 38460807)
- the compound results in increased positive regulation of lipid catabolic process, in Liver (PMID 38460807)

Compound: toosendanin (MeSH C036454)
